Pathway figure: miR-22 services as onco-miRNA to promote tumor malignant transformation
Paper: Molecular mechanisms and clinical applications of miR-22 in regulating malignant progression in human cancer (Review). Jingyu Wang, et al. Int J Oncol. 2017 Feb;50(2):345-355. PMC5238783, F2
Automatic matches of the figure's words to Homo sapiens gene names (unchecked): PTEN, CCND2, MAPK1

Caption: miR-22 services as onco-miRNA to promote tumor malignant transformation. IL-1α-induced miR-22 may initiate cancer by silencing ERα, and it could as well activate PI3K/AKT pathway to downregulate p27 expression and upregulate CCND2 and MAPK1 expression by repressing PTEN, thus giving rise to tumor aggressiveness.
